Increase, Hyperplasia (Leydig cells)
Key event 744, AOP-Wiki

Level of organisation: Cellular
Cell type: Leydig cell
Component: process Leydig cell hyperplasia (MP:0001152), object Leydig cell (CL:0000178), action increased
Upstream events: Increased, Luteinizing hormone (LH); Increased, Leutinizing hormone (LH)
Downstream events: Increase, Leydig cell tumors

Part of:
- Decrease in androgen receptor activity leading to Leydig cell tumors (in rat) (AOP 111, as key event)
- Inhibition of 5α-reductase leading to Leydig cell tumors (in rat) (AOP 120, as key event)